Chorismate biosynthesis in Mycolicibacterium smegmatis (strain ATCC 700084 / mc(2)155) (Mycobacterium smegmatis)

Class: Metabolic intermediate biosynthesis

Sub-pathway: chorismate from D-erythrose 4-phosphate and phosphoenolpyruvate
Step 1 of 7: Phospho-2-dehydro-3-deoxyheptonate aldolase AroG, gene aroG (MSMEG_4244), UniProt A0R033, EC 2.5.1.54
  D-erythrose 4-phosphate + phosphoenolpyruvate + H2O => 7-phospho-2-dehydro-3-deoxy-D-arabino-heptonate + phosphate [RHEA:14717]
  Cofactors: Mn(2+), Co(2+), Cd(2+)
  Evidence for the pathway: by similarity
Step 7 of 7: Chorismate synthase, gene aroC (MSMEG_3030), UniProt A0QWQ9, EC 4.2.3.5
  5-O-(1-carboxyvinyl)-3-phosphoshikimate = chorismate + phosphate [RHEA:21020]
  Cofactors: FMNH2
  Evidence for the pathway: by sequence model
